Organism: Homo sapiens

Receptors in cell-cell communication lists:
1. CHRM1 (Muscarinic acetylcholine receptor M1): listed by CellPhoneDB v5; Signaling by Acetylcholine; ligand-receptor
2. CHRM2 (Muscarinic acetylcholine receptor M2): listed by CellPhoneDB v5; Signaling by Acetylcholine; ligand-receptor
3. CHRM3 (Muscarinic acetylcholine receptor M3): listed by CellPhoneDB v5; Signaling by Acetylcholine; ligand-receptor
4. CHRM4 (Muscarinic acetylcholine receptor M4): listed by CellPhoneDB v5; Signaling by Acetylcholine; ligand-receptor
5. CHRM5 (Muscarinic acetylcholine receptor M5): listed by CellPhoneDB v5; Signaling by Acetylcholine; ligand-receptor
6. CHRNA1 (Acetylcholine receptor subunit alpha): listed by CellPhoneDB v5; Signaling by Acetylcholine; ligand-receptor
7. CHRNA2+CHRNB3: listed by CellPhoneDB v5; Signaling by Acetylcholine; ligand-receptor
8. CHRNA3+CHRNB2+CHRNA5: listed by CellPhoneDB v5; Signaling by Acetylcholine; ligand-receptor
9. CHRNA3+CHRNB4+CHRNA5: listed by CellPhoneDB v5; Signaling by Acetylcholine; ligand-receptor
10. CHRNA4+CHRNB2: listed by CellPhoneDB v5; Signaling by Acetylcholine; ligand-receptor
11. CHRNA6+CHRNA4+CHRNB3: listed by CellPhoneDB v5; Signaling by Acetylcholine; ligand-receptor
12. CHRNA6+CHRNB3+CHRNB4: listed by CellPhoneDB v5; Signaling by Acetylcholine; ligand-receptor
13. CHRNA7 (Neuronal acetylcholine receptor subunit alpha-7): listed by CellPhoneDB v5; Signaling by Acetylcholine; ligand-receptor

Ligand: Acetylcholine (made or released through CHAT)